Text mining of the figure suggests these Homo sapiens genes: AGTR1, ATM, SLC33A1, PGR-AS1, DECR1, CYBA, CYBB, DUOX1, DUOX2, NCF1, NCF2, NCF4, NOX1, NOX3, NOX4, NOX5, RAC1, CMA1, SPACA9, SPG21, MAPK1, MAPK3, MAPK11, MAPK12, MAPK13, MAPK14, MAPK8, MAPK9, MAPK10, CRK, AIMP2, GRAP2, AHSA1, POLDIP2, MMP2

Caption: Proposed mechanism of chymase inhibitor (TY-51469) action on angiotensin II (Ang II)-mediated cardiac remodeling. Ang II exerts both direct and indirect effects on cardiomyocytes and cardiac fibroblasts through AT1 receptor activation. In cardiomyocytes, AT1 receptor stimulation activates intracellular signaling pathways (including NADPH oxidase and ROS-MAPK), promoting protein synthesis and cellular hypertrophy. In cardiac fibroblasts, AT1 receptor activation upregulates latent TGF-β1 and ProMMP-2 expressions. Chymase subsequently converts these precursors into active TGF-β1 and MMP-2, driving fibrotic and hypertrophic processes in the heart. The chymase inhibitor TY-51469 blocks the conversion of latent TGF-β1 to active TGF-β1 and of ProMMP-2 to MMP-2, thereby attenuating these remodeling pathways. In this hamster model, where exogenous Ang II was administered in high doses, the inhibitor’s effect on endogenous Ang II production was negligible, with its primary action being through inhibition of the described pathway
Paper: Beneficial Effects of Chymase Inhibition on Cardiac Diastolic Function and Remodeling Induced by Chronic Angiotensin II Stimulation. Shiguma Taniguchi, et al. Int J Mol Sci. 2025 Sep;26(17). PMC12427737, F9
Pathway figure: Chymase inhibitor (TY-51469) action on angiotensin II (Ang II)-mediated cardiac remodeling
